Organism: Homo sapiens

Receptors in cell-cell communication lists:
LRP2 (Low-density lipoprotein receptor-related protein 2): listed by Baccin 2019 (via LIANA), CellTalkDB, Cellinker (via LIANA), ConnectomeDB2025, EMBRACE (via LIANA), LIANA consensus, LRdb, NicheNet v2, OmniPath ligrecextra, Ramilowski 2015, connectomeDB2020, iTALK; secreted ligand; literature supported; PMID 15670845
SLC22A17 (Solute carrier family 22 member 17): listed by CellPhoneDB v5, ConnectomeDB2025, OmniPath ligrecextra; ligand-receptor; PMID 26635366, 17253959
FCGR2A (Low affinity immunoglobulin gamma Fc region receptor II-a): listed by Cellinker (via LIANA), NicheNet v2
MC4R (Melanocortin receptor 4): listed by ConnectomeDB2025; PMID 28273060

Ligand: LCN2
Protein name: Neutrophil gelatinase-associated lipocalin